Reaction catalysed:
- all-trans-violaxanthin = all-trans-neoxanthin
Rhea reactions: all-trans-violaxanthin = all-trans-neoxanthin (RHEA:10128)
Pathways recorded on its proteins:
- Carotenoid biosynthesis; neoxanthin biosynthesis (2)
- Carotenoid biosynthesis; beta-carotene biosynthesis (1)

Swiss-Prot proteins (2 in 2 organisms):
- Solanum lycopersicum (Tomato) (Lycopersicon esculentum): NSY (K4C9E2)
- Solanum tuberosum (Potato): NXS (Q9M424)

This is EC 5.3.99.9, neoxanthin synthase.
Other names: NSY
Class: Isomerases (EC 5.-.-.-) > Intramolecular oxidoreductases (EC 5.3.-.-) > Other intramolecular oxidoreductases (EC 5.3.99.-)
Comments:
- The opening of the epoxide ring of violaxanthin generates a chiral allene.
- Neoxanthin is a precursor of the plant hormone abscisic acid and the last product of carotenoid synthesis in green plants.
